Regulog: yybP-ykoY - Ralstonia
Species: Ralstonia
Database: RegPrecise 3
Regulator family: RF00080
Regulator type: RNA regulatory element
Genomes: Cupriavidus taiwanensis (1 genes); Ralstonia eutropha JMP134 (1 genes); Ralstonia metallidurans CH34 (1 genes); Ralstonia solanacearum GMI1000 (1 genes); Ralstonia eutropha H16 (1 genes); Ralstonia pickettii 12J (3 genes)

Regulated gene orthologs, most conserved first:
- ykoY (Membrane protein TerC, possibly involved in tellurium resistance): 6 of 6 genomes (RALTA_A2193, Reut_A0916, Rmet_2567, RS04438, H16_A2702, Rpic_0820)
- COG0530 (Sodium/calcium exchanger family membrane protein, COG0530): 1 of 6 genomes (Rpic_2952)
